Pla2g5, phospholipase A2, group V (Rattus norvegicus)
=====================================================

Lipid-related gene in the LIPID MAPS Proteome Database (LMP012583). Gene ID 29354. UniProt P51433.

Alternate names: calcium-dependent phospholipase A2; PLA2-10; group V phospholipase A2; phospholipase A2, group 5; phosphatidylcholine 2-acylhydrolase 5;
Map Location: 5q36
EC Number: 3.1.1.4
Summary: catalyzes calcium ion dependent hydrolysis of phospholipids [RGD, Feb 2006]
Catalytic Activity: Phosphatidylcholine + H(2)O = 1- acylglycerophosphocholine + a carboxylate. {ECO:0000255 PROSITE- ProRule:PRU10035, ECO:0000255 PROSITE-ProRule:PRU10036}.
Cofactor: Name=Ca(2+); Xref=ChEBI:CHEBI:29108; Evidence= ; Note=Binds 1 Ca(2+) ion per subunit. ;
Function: PA2 catalyzes the calcium-dependent hydrolysis of the 2- acyl groups in 3-sn-phosphoglycerides. This isozyme hydrolyzes L- alpha-palmitoyl-2-oleoyl phosphatidylcholine more efficiently than L-alpha-1-palmitoyl-2-arachidonyl phosphatidylcholine, L-alpha-1- palmitoyl-2-arachidonyl phosphatidylethanolamine or L-alpha-1- stearoyl-2-arachidonyl phosphatidylinositol.
Ptm: This enzyme lacks one of the seven disulfide bonds found in similar PA2 proteins.
Similarity: Belongs to the phospholipase A2 family
Subcellular Location: Secreted.
KEGG pathways: alpha-Linolenic acid metabolism; Arachidonic acid metabolism; Ether lipid metabolism; Fat digestion and absorption; Glycerophospholipid metabolism; Linoleic acid metabolism; Metabolic pathways; Pancreatic secretion; Ras signaling pathway; Vascular smooth muscle contraction
Reactome pathways: Acyl chain remodelling of PC; Acyl chain remodelling of PE; Acyl chain remodelling of PG; Acyl chain remodelling of PI; Acyl chain remodelling of PS; Glycerophospholipid biosynthesis; Metabolism; Metabolism of lipids and lipoproteins; Phospholipid metabolism; Synthesis of PA
GO function: calcium-dependent phospholipase A2 activity (IDA); calcium ion binding (IEA); heparin binding (IDA)
GO process: arachidonic acid secretion (IDA); leukotriene biosynthetic process (IDA); lipid catabolic process (IEA); platelet activating factor biosynthetic process (IDA); response to cAMP (IEP); response to cytokine (IEP)
GO component: cell surface (IEA); extracellular region (IEA); Golgi apparatus (IDA); perinuclear region of cytoplasm (IDA); plasma membrane (IDA)
Domains: Phospholipase A2; Phospholipase A2 domain; Phospholipase A2, active site